# NrdR regulon

Organism: Psychromonas sp. CNPT3
Source: RegPrecise 3
Regulator type: Transcription factor
Regulation mode: repressor
Size: 4 genes in 2 operons
Method: comparative genomics reconstruction; positions are relative to the first gene's start codon

Regulated operons:
- nrdB2-nrdA2. Site: ACACAATATATTGTGT at -76 (score 5.6). Genes: nrdB2 (PCNPT3_00476): Ribonucleotide reductase of class Ia (aerobic), beta subunit (EC 1.17.4.1); nrdA2 (PCNPT3_00471): Ribonucleotide reductase of class Ia (aerobic), alpha subunit (EC 1.17.4.1).
- nrdD-nrdG. Sites: TATCTATATGTAGTGT at -70 (score 5); CCACAAGATGTAGTGT at -38 (score 4.9). Genes: nrdD (PCNPT3_10895): Ribonucleotide reductase of class III (anaerobic), large subunit (EC 1.17.4.2); nrdG (PCNPT3_10890): Ribonucleotide reductase of class III (anaerobic), activating protein (EC 1.97.1.4).

Biological process: Deoxyribonucleotide biosynthesis
Effector: Deoxyribonucleotides
Regulator family: NrdR
Regulator locus tag: PCNPT3_05664
Regulog: NrdR - Psychromonadaceae/Aeromonadales
